Regulon: GntR regulon
Organism: Rhodoferax ferrireducens DSM 15236
Source: RegPrecise 3
Regulator type: Transcription factor
Regulation mode: repressor
Size: 2 genes in 2 operons
Method: comparative genomics reconstruction; positions are relative to the first gene's start codon
Biological process: Gluconate utilization
Effector: Gluconate
Regulator family: LacI
Regulator locus tag: Rfer_0957
Regulog: GntR - Comamonadaceae

Regulated operons:
Operon gntR
  Site: AATAGATAGCGCTATCTTAA at -197 (score 6.1)
  gntR (Rfer_0957): Gluconate utilization transcriptional regulator GntR, LacI family
Operon gntK
  Site: TTAAGATAGCGCTATCTATT at -33 (score 6.1)
  gntK (Rfer_0956): Thermoresistant gluconokinase (EC 2.7.1.12)
